MNXR143065: Cis-11-retinol exchange

Reaction: 11-cis-retinol (MNXM1363772) [side 1] = 11-cis-retinol (MNXM1363772) [side 2]
Mass and charge balanced. Transport between compartments.

The same reaction in each source database:
- BiGG EX_retinol_cis_11_e (Cis-11-retinol exchange): 11-cis-Retinol [model boundary] = 11-cis-Retinol [extracellular]
